MNXR114093: 5-methylbarbiturate amidohydrolase (2-methyl-3-oxo-3-ureidopropanoate-forming)

Reaction: 5-methylbarbituric acid + H2O = 3-Oxo-3-ureidoisobutyrate
Mass and charge balanced.
EC numbers: 3.5.2.1 (barbiturase)

The same reaction in each source database:
- KEGG R10777 (5-methylbarbiturate amidohydrolase (2-methyl-3-oxo-3-ureidopropanoate-forming)): 5-Methylbarbiturate + H2O <=> 3-Oxo-3-ureidoisobutyrate
